(2E,6E)-farnesyl-diphosphate diphosphate-lyase (cyclizing, beta-cubebene-forming)
KEGG reaction R10007

Equation:
trans,trans-Farnesyl diphosphate <=> beta-Cubebene + Diphosphate

Compounds:
- Diphosphate (C00013, H4P2O7)
- trans,trans-Farnesyl diphosphate (C00448, C15H28O7P2)
- beta-Cubebene (C09648, C15H24)

Substrate-product pairs:
- trans,trans-Farnesyl diphosphate / beta-Cubebene (RC02992)

Enzymes:
- beta-cubebene synthase (EC 4.2.3.128)

Cross-references:
- RHEA: 32022
